Organism: Akkermansia muciniphila (strain ATCC BAA-835 / DSM 22959 / JCM 33894 / BCRC 81048 / CCUG 64013 / CIP 107961 / Muc)

Sub-pathway: 7,8-dihydroneopterin triphosphate from GTP
Step 1 of 1: GTP cyclohydrolase FolE2, gene folE2 (Amuc_0093), UniProt B2ULP4, EC 3.5.4.16
  GTP + H2O = 7,8-dihydroneopterin 3'-triphosphate + formate + H(+) [RHEA:17473]
  Evidence for the pathway: by sequence model

Pathway: 7,8-dihydroneopterin triphosphate biosynthesis (cofactor biosynthesis) in Akkermansia muciniphila (strain ATCC BAA-835 / DSM 22959 / JCM 33894 / BCRC 81048 / CCUG 64013 / CIP 107961 / Muc).
